Caption: Essential steps in PAF biosynthesis: The remodeling pathway. Step 1: generation of Lyso-PAF. Step 2: Acetylation of Lyso-PAF. See Section 2 for details.
Paper: Understanding the connection between platelet-activating factor, a UV-induced lipid mediator of inflammation, immune suppression and skin cancer. Elisabetta Damiani, et al. Prog Lipid Res. ;63:14-27. PMC4975990, F2
Pathway figure: Essential steps in PAF biosynthesis: The remodeling pathway
